Reaction: H2O + alpha-D-Glucose 1-phosphate <-> Phosphate + D-Glucose (SABIO-RK)

Escherichia coli: glucosylglycerate phosphorylase (EC 2.4.1.352), ycjM (P76041). Source: Discovery of a Kojibiose Phosphorylase in Escherichia coli K-12 (PMID 29684280).
  alpha-D-Glucose 1-phosphate + H2O => D-Glucose + Phosphate; rate law Michaelis-Menten; recombinant; 30 °C; kcat 2.4 ± 0.3 s^-1, concentration(unknown compound) 2.5e-09 M, Km(alpha-D-Glucose 1-phosphate) 0.0152 ± 0.0001 M, kcat/Km(alpha-D-Glucose 1-phosphate) 160 ± 10 M^-1 s^-1